# protein transport protein HofB
KEGG ortholog K02504
Symbol: hofB

[Functional classification]
- KEGG Orthology (KO) > Brite Hierarchies > Protein families: signaling and cellular processes > Secretion system
- Secretion system > Type II secretion system > Type IVa pilus homolog protein

[Genes in model organisms]
- Escherichia coli K-12 MG1655: hofB

[Cross-references]
- COG: COG2804
